Possible Homo sapiens genes, matched automatically to the figure's text: CTTNBP2, STRIP1, STRIP2, GCK, MOB4, MSN, CDC7, MST1, STK24, STK3, LATS1, MOB2

Caption: (A) Core components of the STRIPAK and STRIPAK-like complex (striatin, Mob3, catalytic and scaffold subunit of the phosphatase PP2A, and STRIP proteins and the respective homologs) are depicted in green, putative homologs of the cortactin-binding protein CTTNBP2 are shown in red, putative homologs of SLMAP in light blue and putative SIKE/FGFR1OP2 in dark blue. STRIPAK GCKs and the associated CCM3 protein are indicated in violet. The arrangements of the subunits in the respective are deduced from [, , –]. (B) Components of the Hippo pathway in D. melanogaster and mammals are indicated in orange and green, respectively. Homologous components of the S. cerevisiae (Sc) MEN and RAM network and the corresponding S. pombe (Sp) SIN and MOR network are shown in the left and right boxes. Components from the filamentous fungus N. crassa (Nc) are shown in red according to []. The figure was modified from [].
Paper: Germinal Center Kinases SmKIN3 and SmKIN24 Are Associated with the Sordaria macrospora Striatin-Interacting Phosphatase and Kinase (STRIPAK) Complex. Stefan Frey, et al. PLoS One. 2015;10(9):e0139163. PMC4587736, F1
Pathway figure: Germinal Center Kinases SmKIN3 and SmKIN24 Are Associated with the Sordaria macrospora Striatin-Interacting Phosphatase and Kinase (STRIPAK) Complex
